3,7-dimethyl-1-propargylxanthine
Homo sapiens, Comparative Toxicogenomics Database, MeSH C057837

Interactions in context:
- 3,7-dimethyl-1-propargylxanthine inhibits the reaction [Polydeoxyribonucleotides inhibits the reaction [Particulate Matter results in increased expression of APAF1 protein]] (PMID 32985769)
- 3,7-dimethyl-1-propargylxanthine inhibits the reaction [Polydeoxyribonucleotides inhibits the reaction [Particulate Matter results in increased expression of BAX protein]] (PMID 32985769)
- 3,7-dimethyl-1-propargylxanthine inhibits the reaction [Polydeoxyribonucleotides inhibits the reaction [Particulate Matter results in decreased expression of BCL2 protein]] (PMID 32985769)
- 3,7-dimethyl-1-propargylxanthine inhibits the reaction [Polydeoxyribonucleotides inhibits the reaction [Particulate Matter results in increased expression of BID protein]] (PMID 32985769)
- 3,7-dimethyl-1-propargylxanthine inhibits the reaction [Polydeoxyribonucleotides inhibits the reaction [Particulate Matter results in increased cleavage of CASP3 protein]] (PMID 32985769)
- 3,7-dimethyl-1-propargylxanthine inhibits the reaction [Polydeoxyribonucleotides inhibits the reaction [Particulate Matter results in increased cleavage of CASP9 protein]] (PMID 32985769)
- 3,7-dimethyl-1-propargylxanthine inhibits the reaction [Polydeoxyribonucleotides inhibits the reaction [Particulate Matter results in decreased phosphorylation of CREB1 protein]] (PMID 32985769)
